2 reactions in ModelSEED biochemistry, ordered through shared intermediates.

1. H2O + H+ + Malonyl-CoA + 4-Coumaroyl-CoA => 2 CoA + 2 CO2 + p-Hydroxybenzalacetone
  RXN-8458.c, rxn24941; EC 2.3.1.-, 2.3.1.212
2. NADPH + H+ + p-Hydroxybenzalacetone => NADP + 4-hydroxyphenylbutan-2-one
  RXN-8459.c, rxn24942; EC 1.3.1.-; dG'0 -15.5 +/- 0.4 kcal/mol (eQuilibrator)

The MetaCyc pathway above is raspberry ketone biosynthesis.
Classes: Polyketide Biosynthesis; Secondary Metabolite Biosynthesis